Cell growth and methanol production induced in methanotrophs by switching methanol dehydrogenase gene expression
Switching Between Methanol Accumulation and Cell Growth by Expression Control of Methanol Dehydrogenase in Methylosinus trichosporium OB3b Mutant. Hidehiro Ito, et al. Front Microbiol. 2021;12:639266. PMC8019695, F1

Cell growth and methanol production induced in methanotrophs by switching methanol dehydrogenase gene expression. Solid green line in the cell growth mode means the metabolic pathway of methane in the presence of cerium ions. Dotted green line in the methanol production mode means that the pathway is blocked in the absence of cerium ions. MMO: methane monooxygenase; MDH: methanol dehydrogenase; FADH: formaldehyde dehydrogenase; FDH: formate dehydrogenase; PQQ: pyrroloquinoline quinone.
